asterrate biosynthesis (MetaCyc pathway)

3 reactions in ModelSEED biochemistry, ordered through shared intermediates.

1. O2 + 2 Sulochrin => 2 H2O + 2 (+)-Bisdechlorogeodin
  Sulochrin:oxygen oxidoreductase (cyclizing, (+)-specific), rxn05765; EC 1.21.3.4
2. H2O + (+)-Bisdechlorogeodin <=> H+ + asterrate
  unnamed reaction, rxn44700
3. O2 + 2 Sulochrin => 2 H2O + 2 (-)-Bisdechlorogeodin
  Sulochrin:oxygen oxidoreductase (cyclizing, (-)-specific), rxn05766; EC 1.21.3.5

Classes: Quinone Secondary Metabolite Biosynthesis; Phenylpropanoid Derivative Biosynthesis; Secondary Metabolite Biosynthesis